# probable transcriptional regulator (PA0533)

Organism: Pseudomonas aeruginosa PAO1
Location: Cytoplasmic
General function: signal transduction, regulation of transcription, DNA-templated
Specific function: signal transducer activity, sequence-specific DNA binding transcription factor activity, DNA binding

## Gene Ontology
Function: signal transducer activity; sequence-specific DNA binding transcription factor activity; DNA binding
Process: signal transduction; regulation of transcription, DNA-templated